# Xylene degradation, xylene => methylbenzoate
KEGG module M00537
Type: Pathway module

[Reaction steps]
1) p-Xylene => 4-Methylbenzyl alcohol. p-Xylene + Oxygen + 2 Reduced ferredoxin + 2 H+ <=> 4-Methylbenzyl alcohol + 2 Oxidized ferredoxin + H2O (R05288, EC 1.14.15.26); catalysed by toluene methyl-monooxygenase (xylM, K15757), toluene methyl-monooxygenase electron transfer component (xylA, K15758).
2) 4-Methylbenzyl alcohol => p-Tolualdehyde. 4-Methylbenzyl alcohol + NAD+ <=> p-Tolualdehyde + NADH + H+ (R05282, EC 1.1.1.90); catalysed by aryl-alcohol dehydrogenase (K00055).
3) p-Tolualdehyde => Toluate. p-Tolualdehyde + NADP+ + H2O <=> Toluate + NADPH + H+ (R05289, EC 1.2.1.28, 1.2.1.7); catalysed by benzaldehyde dehydrogenase (NAD) (xylC, K00141).
4) New starting compound: o-Xylene => 2-Methylbenzyl alcohol. o-Xylene + Oxygen + 2 Reduced ferredoxin + 2 H+ <=> 2-Methylbenzyl alcohol + 2 Oxidized ferredoxin + H2O (R05442, EC 1.14.15.26); catalysed by toluene methyl-monooxygenase (xylM, K15757), toluene methyl-monooxygenase electron transfer component (xylA, K15758).
5) 2-Methylbenzyl alcohol => 2-Methylbenzaldehyde. 2-Methylbenzyl alcohol + NAD+ <=> 2-Methylbenzaldehyde + NADH + H+ (R05348, EC 1.1.1.90); catalysed by aryl-alcohol dehydrogenase (K00055).
6) 2-Methylbenzaldehyde => o-Toluate. 2-Methylbenzaldehyde + NADP+ + H2O <=> o-Toluate + NADPH + H+ (R05663, EC 1.2.1.28, 1.2.1.7); catalysed by benzaldehyde dehydrogenase (NAD) (xylC, K00141).
7) New starting compound: m-Xylene => 3-Methylbenzyl alcohol. m-Xylene + Oxygen + 2 Reduced ferredoxin + 2 H+ <=> 3-Methylbenzyl alcohol + 2 Oxidized ferredoxin + H2O (R05443, EC 1.14.15.26); catalysed by toluene methyl-monooxygenase (xylM, K15757), toluene methyl-monooxygenase electron transfer component (xylA, K15758).
8) 3-Methylbenzyl alcohol => 3-Methylbenzaldehyde. 3-Methylbenzyl alcohol + NAD+ <=> 3-Methylbenzaldehyde + NADH + H+ (R05347, EC 1.1.1.90); catalysed by aryl-alcohol dehydrogenase (K00055).
9) 3-Methylbenzaldehyde => m-Methylbenzoate. 3-Methylbenzaldehyde + NADP+ + H2O <=> m-Methylbenzoate + NADPH + H+ (R05664, EC 1.2.1.28, 1.2.1.7); catalysed by benzaldehyde dehydrogenase (NAD) (xylC, K00141).

[Required orthologs, block by block]
1) complex of toluene methyl-monooxygenase (xylM, K15757) + toluene methyl-monooxygenase electron transfer component (xylA, K15758)
2) aryl-alcohol dehydrogenase (K00055)
3) benzaldehyde dehydrogenase (NAD) (xylC, K00141)

[Logical definition]
K15757+K15758 K00055 K00141

[Pathways]
- Xylene degradation (map00622)
- Metabolic pathways (map01100)
- Microbial metabolism in diverse environments (map01120)
- Degradation of aromatic compounds (map01220)
